A proposed model: CLI186 is an integrator of L and C signaling interactions
An integrated genetic, genomic and systems approach defines gene networks regulated by the interaction of light and carbon signaling pathways in Arabidopsis. Karen E Thum, et al. BMC Syst Biol. 2008;2:31-31. PMC2335094, F4

A proposed model: CLI186 is an integrator of L and C signaling interactions. L and C signaling interactions converge via CLI186 that may, in turn, act on a number of downstream regulatory factors such as HAT22, SINA, RAV1, ERF5, WRKY and a Zn-finger protein. These regulatory proteins may regulate a number of genes involved in various biological processes such as N-metabolism, C-metabolism and Energy among others. Genes involved in the light reactions of photosynthesis (CAB4, LHCA2*1, etc.) were not represented within the multinetwork and so it remains unclear how CLI186 may target these genes for regulation. Genes in bold are those that exhibit misregulation in the cli186 mutant and in phyA and phyB mutants, supporting the hypothesis that the light signal integrated with carbon may be perceived through a phytochrome pathway. The genes within the dashed box indicate a relationship supported by the network analyses. All genes depicted within this hierarchical network are misregulated in the cli186 mutant, with the exception of PHYA. This molecular hierarchy depicted is supported by our analysis and interpretation of the microarray analyses carried out for cli186.
